# taxane 13alpha-hydroxylase
EC 1.14.14.106
Class: Oxidoreductases > Acting on paired donors, with incorporation or reduction of molecular oxygen > With reduced flavin or flavoprotein as one donor, and incorporation of one atom of oxygen into the other donor
Systematic name: taxa-4(20),11-dien-5alpha-ol,[reduced NADPH---hemoprotein reductase]:oxygen oxidoreductase (13alpha-hydroxylating)
Also called: CYP725A2 (gene name)

## Reaction
* taxa-4(20),11-dien-5alpha-ol + [reduced NADPH---hemoprotein reductase] + O2 = taxa-4(20),11-dien-5alpha,13alpha-diol + [oxidized NADPH---hemoprotein reductase] + H2O

## Reactions in KEGG
* Taxa-4(20),11(12)-dien-5alpha-ol + [Reduced NADPH---hemoprotein reductase] + Oxygen <=> Taxa-4(20),11(12)-dien-5alpha,13alpha-diol + [Oxidized NADPH---hemoprotein reductase] + H2O (R06308)

## Substrates
* taxa-4(20),11-dien-5alpha-ol; [reduced NADPH---hemoprotein reductase]; O2

## Products
* taxa-4(20),11-dien-5alpha,13alpha-diol; [oxidized NADPH---hemoprotein reductase]; H2O

## Comment
* This cytochrome-P-450(heme-thiolate) enzyme from the plant Taxus cuspidata is involved in the biosynthesis of the diterpenoid antineoplastic drug taxol (paclitaxel).

## Orthologs
* taxane 13alpha-hydroxylase (CYP725A2, K12922)

## History
* EC 1.14.14.106 created 2002 as EC 1.14.13.77, transferred 2018 to EC 1.14.14.106

## References
* Wheeler AL et al. Taxol biosynthesis: differential transformations of taxadien-5 alpha-ol and its acetate ester by cytochrome P450 hydroxylases from Taxus suspension cells. Arch Biochem Biophys 390:265-78 (2001) PMID:11396929
* Jennewein S1 et al. Taxol biosynthesis: taxane 13 alpha-hydroxylase is a cytochrome P450-dependent monooxygenase. Proc Natl Acad Sci U S A 98:13595-600 (2001) PMID:11707604
